# 3beta-Hydroxy-9beta-pimara-7,15-diene-19,6beta-olide
KEGG compound C18016

Properties:
  Formula: C20H28O3
  Exact mass: 316.2038
  Mol weight: 316.43

Reactions:
  3beta-Hydroxy-9beta-pimara-7,15-diene-19,6beta-olide + NAD+ <=> Momilactone A + NADH + H+ (R08916, EC 1.1.1.295)
  3beta-Hydroxy-9beta-pimara-7,15-diene-19,6beta-olide + NADP+ <=> Momilactone A + NADPH + H+ (R08917, EC 1.1.1.295)
  9beta-Pimara-7,15-dien-19-oate <=> 3beta-Hydroxy-9beta-pimara-7,15-diene-19,6beta-olide (R09118)

Pathways:
  Diterpenoid biosynthesis (map00904)
  Biosynthesis of secondary metabolites (map01110)

Classification:
  Lipids > PR  Prenol lipids > PR01 Isoprenoids > PR0104 C20 isoprenoids (diterpenes) > PR010408 Pimarane diterpenoids

Cross-references:
  PubChem: 96024236
  LIPIDMAPS: LMPR0104080003
  NIKKAJI: J1.610.782D
